Reaction: Dopamine <-> Dopamine (SABIO-RK)
MetaNetX Reaction: MNXR97758

Homo sapiens: enzyme, SLC22A2 (O15244). Source: Differential pharmacological in vitro properties of organic cation transporters and regional distribution in rat brain (PMID 16581093).
  Dopamine => Dopamine
Homo sapiens: enzyme, SLC22A2 (O15244). Source: Human neurons express the polyspecific cation transporter hOCT2, which translocates monoamine neurotransmitters, amantadine, and memantine (PMID 9687576).
  Dopamine => Dopamine; tissue neuron
  Dopamine => Dopamine; tissue neuron; inhibited by Amantadine
Homo sapiens: enzyme, SLC22A1 (O15245). Source: Amino acids in transmembrane helix 1 confer major functional differences between human and mouse orthologs of the polyspecific membrane transporter OCT1 (PMID 35469921).
  Dopamine => Dopamine
Homo sapiens: enzyme, SLC6A3 (Q01959). Source: Aspartate 345 of the dopamine transporter is critical for conformational changes in substrate translocation and cocaine binding (PMID 14660644).
  Dopamine => Dopamine; tissue neuron; inhibited by 2beta-Carbomethoxy-3beta-(4-fluorophenyl)tropane; pH 7.4, 25 °C; concentration(Dopamine) 1e-08 M, Ki(2beta-Carbomethoxy-3beta-(4-fluorophenyl)tropane) 3.8e-08 ± 5e-09 M
  Dopamine => Dopamine; tissue neuron; inhibited by 2beta-Carbomethoxy-3beta-(4-fluorophenyl)tropane
  Dopamine => Dopamine; tissue neuron; inhibited by Cocaine
  Dopamine => Dopamine; tissue neuron; inhibited by Cocaine; pH 7.4, 25 °C; Ki(Cocaine) 2.47e-07 ± 2.3e-08 M, concentration(Dopamine) 1e-08 M
  Dopamine => Dopamine; tissue neuron; inhibited by 1-(2-(diphenylmethoxy)ethy)-4-(3-phenylpropyl)piperazine
  Dopamine => Dopamine; tissue neuron; inhibited by 1-(2-(diphenylmethoxy)ethy)-4-(3-phenylpropyl)piperazine; pH 7.4, 25 °C; concentration(Dopamine) 1e-08 M, Ki(1-(2-(diphenylmethoxy)ethy)-4-(3-phenylpropyl)piperazine) 2.29e-07 ± 2.8e-08 M
  Dopamine => Dopamine; tissue neuron; inhibited by Benztropine; pH 7.4, 25 °C; Ki(Benztropine) 2.87e-07 ± 3.4e-08 M, concentration(Dopamine) 1e-08 M
  Dopamine => Dopamine; tissue neuron; inhibited by Benztropine
  Dopamine => Dopamine; tissue neuron; inhibited by Methylphenidate
  Dopamine => Dopamine; tissue neuron; inhibited by Methylphenidate; pH 7.4, 25 °C; concentration(Dopamine) 1e-08 M, Ki(Methylphenidate) 4.1e-08 ± 3e-09 M
  Dopamine => Dopamine; tissue neuron; inhibited by m-Tyramine; pH 7.4, 25 °C; Ki(m-Tyramine) 4.5e-07 ± 7.7e-08 M, concentration(Dopamine) 1e-08 M
  Dopamine => Dopamine; tissue neuron; inhibited by m-Tyramine
  Dopamine => Dopamine; tissue neuron; inhibited by 2-Phenylethylamine
  Dopamine => Dopamine; tissue neuron; inhibited by 2-Phenylethylamine; pH 7.4, 25 °C; concentration(Dopamine) 1e-08 M, Ki(2-Phenylethylamine) 1.466e-06 ± 2.34e-07 M
  Dopamine => Dopamine; tissue neuron; inhibited by Dextroamphetamine; pH 7.4, 25 °C; Ki(Dextroamphetamine) 1.32e-07 ± 2.6e-08 M, concentration(Dopamine) 1e-08 M
  Dopamine => Dopamine; tissue neuron; inhibited by Dextroamphetamine
  Dopamine => Dopamine; tissue neuron; inhibited by L-Noradrenaline
  Dopamine => Dopamine; tissue neuron; inhibited by L-Noradrenaline; pH 7.4, 25 °C; concentration(Dopamine) 1e-08 M, Ki(L-Noradrenaline) 6.38e-06 ± 1.095e-06 M
  Dopamine => Dopamine; tissue neuron; pH 7.4, 25 °C; Km(Dopamine) 6.22e-07 ± 6.2e-08 M, concentration(Dopamine) 1e-08 M
  Dopamine => Dopamine; tissue neuron
  Dopamine => Dopamine; tissue neuron; inhibited by Zn2+, 2beta-Carbomethoxy-3beta-(4-fluorophenyl)tropane
  Dopamine => Dopamine; tissue neuron; activated by Zn2+; inhibited by 2beta-Carbomethoxy-3beta-(4-fluorophenyl)tropane
  Dopamine => Dopamine; tissue neuron; inhibited by Zn2+
  Dopamine => Dopamine; tissue neuron; inhibited by Zn2+; pH 7.4, 37 °C; Vmax 3.01e-09 ± 5.7e-10 mol s^-1 g^-1, concentration(Zn2+) 3e-05 M, Km(Dopamine) 6.91e-07 ± 7.7e-08 M, concentration(Dopamine) 1e-06 M
Mus musculus: enzyme, Slc22a1 (O08966). Source: Amino acids in transmembrane helix 1 confer major functional differences between human and mouse orthologs of the polyspecific membrane transporter OCT1 (PMID 35469921).
  Dopamine => Dopamine
Rattus norvegicus: enzyme, Slc22a3 (O88446). Source: Differential pharmacological in vitro properties of organic cation transporters and regional distribution in rat brain (PMID 16581093).
  Dopamine => Dopamine; tissue brain
Rattus norvegicus: enzyme, Slc22a1 (Q63089). Source: Differential pharmacological in vitro properties of organic cation transporters and regional distribution in rat brain (PMID 16581093).
  Dopamine => Dopamine; tissue brain
Rattus norvegicus: enzyme, Slc22a2 (Q9R0W2). Source: Differential pharmacological in vitro properties of organic cation transporters and regional distribution in rat brain (PMID 16581093).
  Dopamine => Dopamine; tissue brain
Rattus norvegicus: enzyme, Slc22a2 (Q9R0W2). Source: Transport of monoamine transmitters by the organic cation transporter type 2, OCT2 (PMID 9812985).
  Dopamine => Dopamine; tissue kidney
  Dopamine => Dopamine; tissue kidney; inhibited by Disprocynium 24
  Dopamine => Dopamine; tissue kidney; inhibited by Corticosterone
Also curated for: Homo sapiens EC - (PMID 14660644); Homo sapiens EC - (PMID 16581093); Homo sapiens EC - (PMID 35469921); Homo sapiens EC - (PMID 9687576); Mus musculus EC - (PMID 35469921); Rattus norvegicus EC - (PMID 16581093); Rattus norvegicus EC - (PMID 9812985).